# Dihydroergotamine mesylate (USP)
KEGG drug D02211
Also called: Dihydroergotamine mesilate (JP19); Migranal (TN); Trudhesa (TN)

Properties:
  Formula: C33H37N5O5. CH4SO3
  Exact mass: 679.2676
  Mol weight: 679.78

Efficacy:
  Antimigraine, Vasoconstrictor, Serotonin receptor agonist

Targets:
  HTR1B
  HTR1D

Pathways of the targets:
  Neuroactive ligand-receptor interaction (hsa04080)
  Serotonergic synapse (hsa04726)

Metabolism:
  Enzyme: CYP3A4

Class:
  Neuropsychiatric agent
  DG01472  Dopamine agonist
  DG01468  Dopamine D2-receptor agonist
  DG01964  Ergot alkaloid
  DG01982  Antimigraine, ergot alkaloid
  Analgesic
  DG01518  5-HT1B/1D-receptor agonist
  Metabolizing enzyme substrate
  DG01633  CYP3A/CYP3A4 substrate
  DG02913  CYP3A4 substrate

Products:
  DIHYDROERGOTAMINE MESYLATE (Advagen Pharma), DIHYDROERGOTAMINE MESYLATE (Baxter Healthcare Corporation), DIHYDROERGOTAMINE MESYLATE (Gland Pharma Limited), DIHYDROERGOTAMINE MESYLATE (Hikma Pharmaceuticals USA), DIHYDROERGOTAMINE MESYLATE (Hikma Pharmaceuticals USA), DIHYDROERGOTAMINE MESYLATE (Hikma Pharmaceuticals USA), DIHYDROERGOTAMINE MESYLATE (Milla Pharmaceuticals), DIHYDROERGOTAMINE MESYLATE (Oceanside Pharmaceuticals), DIHYDROERGOTAMINE MESYLATE (Provepharm), DIHYDROERGOTAMINE MESYLATE (Somerset Therapeutics), DIHYDROERGOTAMINE MESYLATE (Trifluent Pharma), DIHYDROERGOTAMINE MESYLATE NASAL (Cipla USA)

Classification:
  Anatomical Therapeutic Chemical (ATC) classification > N NERVOUS SYSTEM > N02 ANALGESICS > N02C ANTIMIGRAINE PREPARATIONS > N02CA Ergot alkaloids > N02CA01 Dihydroergotamine
  USP drug classification > Antimigraine Agents > Ergot Alkaloids > Dihydroergotamine
  Drug groups > Neuropsychiatric agent > DG01472  Dopamine agonist > DG01468  Dopamine D2-receptor agonist > DG00833  Dihydroergotamine
  Drug groups > Neuropsychiatric agent > DG01964  Ergot alkaloid > DG01982  Antimigraine, ergot alkaloid > DG00833  Dihydroergotamine
  Drug groups > Analgesic > DG01518  5-HT1B/1D-receptor agonist > DG00833  Dihydroergotamine
  Drug groups > Metabolizing enzyme substrate > DG01633  CYP3A/CYP3A4 substrate > DG02913  CYP3A4 substrate > DG00833  Dihydroergotamine
  Target-based classification of drugs > G Protein-coupled receptors > Rhodopsin family > Serotonin > HTR1B
  Target-based classification of drugs > G Protein-coupled receptors > Rhodopsin family > Serotonin > HTR1D
  Drugs listed in the Japanese Pharmacopoeia > Chemicals
  Drug metabolizing enzymes and transporters [br08309.html] > Drug metabolizing enzymes

Comment:
  Ergot alkaloid
  Acute treatment of migraine headaches with or without aura
  ATC code: N02CA01
  Chemical structure group: DG00833
  Product (DG00833): D02211<US>

Cross-references:
  CAS: 6190-39-2
  PubChem: 7849271
  ChEBI: 59756
  LigandBox: D02211
  J-GLOBAL: J220.302B
